Automatic matches of the figure's words to Homo sapiens gene names (unchecked): MTOR, LRP5, LRP6, APC, CTNNB1

Caption: Multiple effectors of the Wnt pathway are regulated by APC, Axin, and GSK-3 independently of β-catenin. (A) In addition to phosphorylating β-catenin, the Axin complex, acting through GSK-3, suppresses mTORC1, targets multiple proteins for proteosomal degradation, and inhibits YAP/TAZ transcription factors (Hippo pathway). APC and GSK-3 also suppress ERK and BMP signaling and regulate mitotic spindle orientation (not shown in this figure). (B) Activation of the canonical Wnt pathway causes APC to dissociate from the Axin complex, reducing the catalytic activity of GSK-3. The phosphorylated C terminus of LRP5/6 also inhibits GSK-3 directly. GSK-3 inhibition activates mTORC1, YAP/TAZ, and the Wnt stabilization of protein (Wnt-STOP) pathway, in addition to β-catenin stabilization. (C) Oncogenic mutations in APC remove the domain required for Axin binding. As truncated APC does not bind to Axin, this mimics the dissociation of APC in response to Wnt signaling, thereby reducing GSK-3 activity and activating the downstream effectors β-catenin and mTORC1. For additional information on YAP/TAZ, see text. (Diagrams made with BioRender).
Paper: When You Come to a Fork in the Road, Take It: Wnt Signaling Activates Multiple Pathways through the APC/Axin/GSK-3 Complex. Chenchen Li, et al. Cells. 2023 Sep;12(18):2256. PMC10528086, F2
Pathway figure: When You Come to a Fork in the Road, Take It: Wnt Signaling Activates Multiple Pathways through the APC/Axin/GSK-3 Complex
